Pathway figure: Construction of recombinant vectors for ALS and meso-BDH expression
Paper: Metabolic engineering of Escherichia coli for production of (2S,3S)-butane-2,3-diol from glucose. Haipei Chu, et al. Biotechnol Biofuels. 2015;8:143. PMC4570510, F2

Caption: Construction of recombinant vectors for ALS and meso-BDH expression. a Construction of pETDuet–PT7–budB–PT7–budC. b Construction of pET28a–lysR–Pabc–budB–budC. lysR, the gene encoding the transcriptional regulator; budB, the gene encoding ALS; budA, the gene encoding ALDC; budC, the gene encoding meso-BDH, P abc, the predicted promoter of the 2,3-BD pathway gene cluster from E. cloacae subsp. dissolvens strain SDM
